# Histamine receptors
Class: G protein-coupled receptor

Members:
H1 receptor: HRH1 (histamine receptor H1)
H2 receptor: HRH2 (histamine receptor H2)
H3 receptor: HRH3 (histamine receptor H3)
H4 receptor: HRH4 (histamine receptor H4)